Reaction class: C1b-C2a:O1a-*:C1c-C2c; C1c-C2c:*-*:C1b+C8y+C8y-C2a+C8y+C8y
KEGG reaction class RC02006 (atom-type changes at the reaction centre, the different atoms and the matched atoms)

## Substrate-product pairs
  2,2-Bis(4'-chlorophenyl)ethanol / unsym-Bis(4'-chlorophenyl)ethylene

## Reactions
  2,2-Bis(4'-chlorophenyl)ethanol <=> unsym-Bis(4'-chlorophenyl)ethylene + H2O (R05478)
